# methylisocitrate lyase
EC 4.1.3.30
Class: Lyases > Carbon-carbon lyases > Oxo-acid-lyases
Systematic name: (2S,3R)-3-hydroxybutane-1,2,3-tricarboxylate pyruvate-lyase (succinate-forming)
Also called: 2-methylisocitrate lyase; MICL; (2S,3R)-3-hydroxybutane-1,2,3-tricarboxylate pyruvate-lyase

Reaction:
- (2S,3R)-3-hydroxybutane-1,2,3-tricarboxylate = succinate + pyruvate

Reactions in KEGG:
- (2S,3R)-3-Hydroxybutane-1,2,3-tricarboxylate <=> Pyruvate + Succinate (R00409)

Substrates:
- (2S,3R)-3-hydroxybutane-1,2,3-tricarboxylate

Products:
- succinate; pyruvate

Pathways:
- Propanoate metabolism (map00640)
- Metabolic pathways (map01100)
- Microbial metabolism in diverse environments (map01120)

Comment:
- The enzyme acts on threo-Ds-2-methylisocitrate, but not on threo-Ds-isocitrate, threo-DL-isocitrate or erythro-Ls-isocitrate.

Orthologs:
- isocitrate/methylisocitrate lyase (ICL, aceA, K01637): budding yeast ICL1, ICL2; Arabidopsis ICL; E. coli aceA
- methylisocitrate lyase (prpB, K03417): E. coli prpB

History:
- EC 4.1.3.30 created 1978

References:
- Tabuchi T and Satoh T. Distinction between isocitrate lyase and methylisocitrate lyase in Candida lipolytica. Agric Biol Chem 40:1863-1869 (1976)
- Tabuchi T and Satoh T. Purification and properties of methylisocitrate lyase, a key enzyme in propionate metabolism, from Candida lipolytica. Agric Biol Chem 41:169-174 (1977)
